Organism: Drosophila melanogaster
Source: miRTarBase
Content: experimentally tested microRNA to target interactions; genes are those of the organism named

Repressed targets with strong evidence (2):
- cos (costa): GFP reporter assay (site ATATATACCAGCTTGAATTTA); PMID 18493062
- smo (smoothened): GFP reporter assay (site TGGAAACCCAAATGATATTTA); PMID 18493062

microRNA: dme-miR-283-5p
